Enzyme: chlorophyllide-a oxygenase
EC 1.14.13.122
Class: Oxidoreductases > Acting on paired donors, with incorporation or reduction of molecular oxygen > With NADH or NADPH as one donor, and incorporation of one atom of oxygen into the other donor
Systematic name: chlorophyllide-a:oxygen 71-oxidoreductase
Also called: chlorophyllide a oxygenase; chlorophyll-b synthase; CAO

## Reaction
* chlorophyllide a + 2 O2 + 2 NADPH + 2 H+ = chlorophyllide b + 3 H2O +  NADP+ (overall reaction)
* (1a) chlorophyllide a + O2 + NADPH + H+ = 71-hydroxychlorophyllide a + H2O + NADP+
* (1b) 71-hydroxychlorophyllide a + O2 + NADPH + H+ = chlorophyllide b + 2 H2O + NADP+

## Reactions in KEGG
* Chlorophyllide + 2 Oxygen + 2 NADPH + 2 H+ <=> Chlorophyllide b + 3 H2O + 2 NADP+ (R10080)
* Chlorophyllide + Oxygen + NADPH + H+ <=> 7(1)-Hydroxychlorophyllide a + H2O + NADP+ (R08203)
* 7(1)-Hydroxychlorophyllide a + Oxygen + NADPH + H+ <=> Chlorophyllide b + 2 H2O + NADP+ (R08204)

## Substrates
* chlorophyllide a; O2; NADPH; H+; 71-hydroxychlorophyllide a

## Products
* chlorophyllide b; H2O; NADP+; 71-hydroxychlorophyllide a

## Pathways
* Porphyrin metabolism (map00860)
* Metabolic pathways (map01100)
* Biosynthesis of secondary metabolites (map01110)

## Comment
* Chlorophyll b is required for the assembly of stable light-harvesting complexes (LHCs) in the chloroplast of green algae, cyanobacteria and plants [2,3]. Contains a mononuclear iron centre [3]. The enzyme catalyses two successive hydroxylations at the 7-methyl group of chlorophyllide a. The second step yields the aldehyde hydrate, which loses H2O spontaneously to form chlorophyllide b [2]. Chlorophyll a and protochlorophyllide a are not substrates [2].

## Orthologs
* chlorophyllide a oxygenase (CAO, K13600): Arabidopsis CH1

## History
* EC 1.14.13.122 created 2006 as EC 1.13.12.14, transferred 2011 to EC 1.14.13.122, modified 2011

## References
* Espineda CE et al. The AtCAO gene, encoding chlorophyll a oxygenase, is required for chlorophyll b synthesis in Arabidopsis thaliana. Proc Natl Acad Sci U S A 96:10507-11 (1999) PMID:10468639
* Oster U et al. Cloning and functional expression of the gene encoding the key enzyme for chlorophyll b biosynthesis (CAO) from Arabidopsis thaliana. Plant J 21:305-10 (2000) PMID:10758481
* Eggink LL et al. Synthesis of chlorophyll b: localization of chlorophyllide a oxygenase and discovery of a stable radical in the catalytic subunit. BMC Plant Biol 4:5 (2004) PMID:15086960
* Porra RJ et al. The derivation of the formyl-group oxygen of chlorophyll b in higher plants from molecular oxygen. Achievement of high enrichment of the 7-formyl-group oxygen from 18O2 in greening maize leaves. Eur J Biochem 219:671-9 (1994) PMID:8307032
